Pathway: pectin degradation
Organism: Pseudomonas viridiflava (Phytomonas viridiflava)

Class: Glycan metabolism

Sub-pathway: 2-dehydro-3-deoxy-D-gluconate from pectin
Step 2 of 5: Pectate lyase, gene pel, UniProt Q60140, EC 4.2.2.2
  Eliminative cleavage of (1->4)-alpha-D-galacturonan to give oligosaccharides with 4-deoxy-alpha-D-galact-4-enuronosyl groups at their non-reducing ends.
  Cofactors: Ca(2+)
  Location: Secreted
